T-2 toxin biosynthesis (MetaCyc pathway)

5 reactions in ModelSEED biochemistry, ordered through shared intermediates.

1. O2 + Reduced flavin + calonectrin <=> H2O + H+ + Flavin + 3,15-diacetoxyscirpenol
  unnamed reaction, rxn46301
2. Acetyl-CoA + 3,15-diacetoxyscirpenol <=> CoA + 3,4,15-triacetoxyscirpenol
  3,15-diacetoxyscirpenol acetyltransferase, rxn48471
3. O2 + Reduced flavin + 3,4,15-triacetoxyscirpenol <=> H2O + H+ + Flavin + 3-acetylneosolaniol
  unnamed reaction, rxn47546
4. Isovaleryl-CoA + 3-acetylneosolaniol <=> CoA + 3-acetyl T-2
  3-acetylneosolaniol acyltransferase, rxn45337
5. H2O + 3-acetyl T-2 <=> Acetate + H+ + 3'-hydroxy T-2
  3-acetyl T-2 toxin esterase, rxn42489

Classes: Sesquiterpenoid Biosynthesis; Terpenoid Biosynthesis; Secondary Metabolite Biosynthesis

Contained in: superpathway of trichothecene biosynthesis